Heme and Siroheme Biosynthesis

A scenario is the conversion of a defined substrate into a defined product. Each reaction list is pooled over the scenarios named above it and their alternative paths, so a single conversion may use only some of its reactions.

Scenarios: Aminolevulinate to Uroporphyrinogen III; Glutamate to Aminolevulinate; Glycine to Aminolevulinate; Uroporphyrinogen III to Heme (path 1); Uroporphyrinogen III to Protoporphyrin (path 1); Uroporphyrinogen III to Siroheme
  Glycine + H+ + Succinyl-CoA <=> CoA + CO2 + 5-Aminolevulinate (EC 2.3.1.37)
  2 5-Aminolevulinate => 2 H2O + H+ + Porphobilinogen (EC 4.2.1.24)
  H2O + 4 Porphobilinogen => 4 NH3 + Hydroxymethylbilane (EC 2.5.1.61, 4.3.1.8)
  Hydroxymethylbilane <=> H2O + UroporphyrinogenIII (EC 4.2.1.75)
  2 S-Adenosyl-L-methionine + UroporphyrinogenIII <=> 2 S-Adenosyl-homocysteine + H+ + Precorrin 2 (EC 2.1.1.107)
  NAD + Precorrin 2 <=> NADH + 2 H+ + Sirohydrochlorin (EC 1.3.1.76)
  2 H+ + Siroheme <=> Sirohydrochlorin + Fe+2 (EC 4.99.1.4)
  Protoporphyrin + Fe+2 <=> Heme + 2 H+ (EC 4.99.1.1)
  4 H+ + UroporphyrinogenI => 4 CO2 + CoproporphyrinogenI (EC 4.1.1.37)
  5-Aminolevulinate <=> L-Glutamate1-semialdehyde (EC 5.4.3.8)
  4 H+ + UroporphyrinogenIII => 4 CO2 + CoproporphyrinogenIII (EC 4.1.1.37)
  O2 + 2 H+ + CoproporphyrinogenIII => 2 H2O + 2 CO2 + ProtoporphyrinogenIX (EC 1.3.3.3)
  3 O2 + 2 ProtoporphyrinogenIX <=> 6 H2O + 2 Protoporphyrin (EC 1.3.3.4)
  2 S-Adenosyl-L-methionine + CoproporphyrinogenIII <=> 2 CO2 + 2 L-Methionine + ProtoporphyrinogenIX + 2 5'-Deoxyadenosine (EC 1.3.98.3, 1.3.99.22)
  NADPH + H+ + L-Glutamyl-tRNA-Glu <=> NADP + L-Glutamate1-semialdehyde + tRNA-Glu (EC 1.2.1.70)
  ATP + L-Glutamate + tRNA-Glu <=> PPi + AMP + H+ + L-Glutamyl-tRNA-Glu (EC 6.1.1.17, 6.1.1.24)

Scenarios: Uroporphyrinogen III to Heme (path 2); Uroporphyrinogen III to Protoporphyrin (path 2)
  2 5-Aminolevulinate => 2 H2O + H+ + Porphobilinogen (EC 4.2.1.24)
  H2O + 4 Porphobilinogen => 4 NH3 + Hydroxymethylbilane (EC 2.5.1.61, 4.3.1.8)
  Hydroxymethylbilane <=> H2O + UroporphyrinogenIII (EC 4.2.1.75)
  2 S-Adenosyl-L-methionine + UroporphyrinogenIII <=> 2 S-Adenosyl-homocysteine + H+ + Precorrin 2 (EC 2.1.1.107)
  NAD + Precorrin 2 <=> NADH + 2 H+ + Sirohydrochlorin (EC 1.3.1.76)
  5-Aminolevulinate <=> L-Glutamate1-semialdehyde (EC 5.4.3.8)
  2 H+ + Siroheme <=> Sirohydrochlorin + Fe+2 (EC 4.99.1.4)
  Protoporphyrin + Fe+2 <=> Heme + 2 H+ (EC 4.99.1.1)
  4 H+ + UroporphyrinogenI => 4 CO2 + CoproporphyrinogenI (EC 4.1.1.37)
  4 H+ + UroporphyrinogenIII => 4 CO2 + CoproporphyrinogenIII (EC 4.1.1.37)
  2 S-Adenosyl-L-methionine + CoproporphyrinogenIII <=> 2 CO2 + 2 L-Methionine + ProtoporphyrinogenIX + 2 5'-Deoxyadenosine (EC 1.3.98.3, 1.3.99.22)
  3 O2 + 2 ProtoporphyrinogenIX <=> 6 H2O + 2 Protoporphyrin (EC 1.3.3.4)
  NADPH + H+ + L-Glutamyl-tRNA-Glu <=> NADP + L-Glutamate1-semialdehyde + tRNA-Glu (EC 1.2.1.70)
  ATP + L-Glutamate + tRNA-Glu <=> PPi + AMP + H+ + L-Glutamyl-tRNA-Glu (EC 6.1.1.17, 6.1.1.24)

Scenarios: Uroporphyrinogen III to Heme (path 3); Uroporphyrinogen III to Protoporphyrin (path 3)
  2 5-Aminolevulinate => 2 H2O + H+ + Porphobilinogen (EC 4.2.1.24)
  H2O + 4 Porphobilinogen => 4 NH3 + Hydroxymethylbilane (EC 2.5.1.61, 4.3.1.8)
  5-Aminolevulinate <=> L-Glutamate1-semialdehyde (EC 5.4.3.8)
  4 H+ + UroporphyrinogenIII => 4 CO2 + CoproporphyrinogenIII (EC 4.1.1.37)
  O2 + 2 H+ + CoproporphyrinogenIII => 2 H2O + 2 CO2 + ProtoporphyrinogenIX (EC 1.3.3.3)
  3 O2 + 2 ProtoporphyrinogenIX <=> 6 H2O + 2 Protoporphyrin (EC 1.3.3.4)
  Protoporphyrin + Fe+2 <=> Heme + 2 H+ (EC 4.99.1.1)
  4 H+ + UroporphyrinogenI => 4 CO2 + CoproporphyrinogenI (EC 4.1.1.37)
  NADPH + H+ + L-Glutamyl-tRNA-Glu <=> NADP + L-Glutamate1-semialdehyde + tRNA-Glu (EC 1.2.1.70)
  ATP + L-Glutamate + tRNA-Glu <=> PPi + AMP + H+ + L-Glutamyl-tRNA-Glu (EC 6.1.1.17, 6.1.1.24)